Reaction: a large peptide (>20 AA) (MNXM12089) = a globin fragment (MNXM8654)
Not balanced or not checked.

The same reaction in each source database:
- ModelSEED: Globin-Fragments = Large-peptides

Names: falcipain; RXN-11197.c

Source identifiers: ModelSEED rxn21486
MetaNetX MNXR175957
